Relations of Homo sapiens NDUFA12 in PhosphoSitePlus, through Pathway Commons

NDUFA12 has its phosphorylation controlled by CDK1 [PMID 24746669, 25159151].